Tricarboxylic acid cycle in Tetrahymena thermophila

Class: Carbohydrate metabolism

Sub-pathway: isocitrate from oxaloacetate
Step 1 of 2: Citrate synthase, mitochondrial, UniProt P24118, EC 2.3.3.16
  oxaloacetate + acetyl-CoA + H2O = citrate + CoA + H(+) [RHEA:16845]
  Location: Mitochondrion matrix. Cytoplasm. Cytoplasm, cytoskeleton
